Cmtm2a (MGI:MGI:2447160)
GO-CAM causal activity model. Organism: Mus musculus.

Annotated activities:
- Cmtm2a acts causally upstream of or within regulation of testosterone biosynthetic process [direct assay: PMID 19398553]
- Cmtm2a acts causally upstream of or within negative regulation of DNA-templated transcription [direct assay: PMID 14576337]
- Cmtm2a has protein binding; input Hdac4 [physical interaction: PMID 14576337]
- Cmtm2a has protein binding; input Ar [physical interaction: PMID 14576337]
- Cmtm2a has transcription corepressor activity [direct assay: PMID 14576337]
Other statements:
- Cmtm2a (located in cytoplasm) [direct assay: PMID 14576337]
- Cmtm2a (located in nucleus) [physical interaction: PMID 14576337]